MAS2 (SGD:S000001066)
Organism: Saccharomyces cerevisiae S288C
Type: Gene Ontology causal activity model

Annotated activities:
- MAS2 acts in mitochondrial protein processing [mutant phenotype: PMID 3061808]
Other statements:
- MAS2 (contributes to metalloendopeptidase activity) [direct assay: PMID 2905264]
- MAS2 (contributes to signal peptidase activity) [direct assay: PMID 2229072]
- MAS2 (located in mitochondrion) [high throughput direct assay: PMID 24769239]
- MAS2 (part of mitochondrial processing peptidase complex) [direct assay: PMID 2905264]